Regulon: Fur regulon
Species: Citrobacter koseri ATCC BAA-895
Database: RegPrecise 3
Biological process: Iron homeostasis
Effector: Iron ion, (Fe2+)
Regulator family: FUR
Regulator locus tag: CKO_02477
Regulog: Fur - Enterobacteriales
Regulator type: Transcription factor
Regulation mode: repressor (activator)
Size: 111 genes in 49 operons
Method: comparative genomics reconstruction; positions are relative to the first gene's start codon

Regulated operons:
- ydhY-ydhV-ydhW-ydhX-ydhU-ydhT. Site: CTAAATGATAATAAATATC at -215 (score 4.4). Genes: ydhY (CKO_01699): oxidoreductase, Fe-S subunit; ydhV (CKO_01698): aldehyde ferredoxin oxidoreductase; ydhW (CKO_01697): subunit of oxidoreductase; ydhX (CKO_01696): 4Fe-4S ferridoxin-type protein; ydhU (CKO_01695): oxidoreductase, cytochrome b subunit; ydhT (CKO_01694): subunit of oxidoreductase.
- ftnA. Site: AATAATTAAATTTATTATT at -97 (score 4.3). Genes: ftnA (CKO_01042): ferritin.
- fepA-entD. Site: GATAACTATTTTCATTTGC at -246 (score 4.4). Genes: fepA (CKO_02579): TonB-dependent siderophore receptor FepA; entD (CKO_02580): enterochelin synthetase, component D (phoshpantetheinyltransferase).
- CKO_02589. Sites: GCAAATGGTAATGATTTGC at -114 (score 4.2); GGTAATGATTTGCAATAAC at -108 (score 4.3). Genes: CKO_02589: TonB-dependent siderophore receptor.
- CKO_00976-CKO_00977-CKO_00978. Site: GATAAGGTTTCTCATTATC at -90 (score 4.3). Genes: CKO_00976: hypothetical protein; CKO_00977: hypothetical protein; CKO_00978: FAD-binding 9 siderophore-interacting domain protein.
- iroN. Site: GTAAATGATAATCATTATT at -95 (score 5.1). Genes: iroN (CKO_01682): TonB-dependent siderophore receptor.
- fecA-fecB. Sites: GATAACGAAAAAAATTATC at -95 (score 4.2); GAAAAAAATTATCATTTTT at -89 (score 4.5); AATTATCATTTTTATTGTC at -83 (score 4.1). Genes: fecA (CKO_03833): Iron(III) dicitrate outer membrane transporter precursor protein FecA; fecB (CKO_03834): iron(III) dicitrate-binding periplasmic protein.
- fecI-fecR. Site: TGTAATGAGAACTATTCTC at -66 (score 4.2). Genes: fecI (CKO_03831): ECF-family RNA polymerase sigma factor fecI; fecR (CKO_03832): transmembrane signal transducer for ferric citrate transport.
- CKO_02606. Sites: GAGAATAAGTATAGTTCTC at -143 (score 4.2); AAGTATAGTTCTCATTCTC at -137 (score 4). Genes: CKO_02606: putative periplasmic protein.
- fcuA. Sites: GATAATGAGTTTTACTCTC at -192 (score 4.3); GCAAAAAATAATTATTCTC at 15 (score 4.1). Genes: fcuA (CKO_03725): TonB-dependent siderophore receptor.
- sdiA. Sites: AAACATTATAATGATTATC at -44 (score 4.4); TATAATGATTATCAATCTC at -38 (score 5). Genes: sdiA (CKO_01029): transcriptional regulator of ftsQAZ gene cluster (LuxR/UhpA family).
- yncD. Site: GCGAATAGTAATCATTATT at -181 (score 4.5). Genes: yncD (CKO_01493): TonB-dependent siderophore outer membrane receptor.
- cjrA-cjrB. Site: GATAATGAGTTTCATTCGC at -104 (score 4.6). Genes: cjrA (CKO_00039): putative lipoprotein of unknown function DUF399; cjrB (CKO_00040): TonB family protein.
- fepB. Site: GAAAATGAGAAGCATTAAC at -203 (score 4.7). Genes: fepB (CKO_02569): ferric enterobactin (enterochelin) binding protein; periplasmic component.
- fepD-fepG-fepC. Sites: GATAACGATAATTACTATC at -37 (score 4.8); GATAATTACTATCATTATC at -31 (score 5). Genes: fepD (CKO_02571): iron-enterobactin (enterochelin) ABC transporter membrane protein; fepG (CKO_02572): iron-enterobactin (enterochelin) ABC transporter membrane protein; fepC (CKO_02573): iron-enterobactin (enterochelin) ABC transport ATPase.
- CKO_04830-CKO_04831-CKO_04832. Sites: GATGATAAAAACCATTCTC at -139 (score 4.1); AAAAACCATTCTCATTATC at -133 (score 4.7). Genes: CKO_04830: ferrous iron transport protein A; CKO_04831: ferrous iron transport protein B; CKO_04832: ferrous iron transport protein C.
- CKO_03218-CKO_03217-CKO_03216-CKO_03215. Sites: GGTCATAAGAATAATTCTC at -57 (score 4); AAGAATAATTCTCGTTTAC at -51 (score 4.3). Genes: CKO_03218: TonB-dependent siderophore receptor; CKO_03217: iron-hydroxamate transporter ATP-binding subunit; CKO_03216: iron-hydroxamate transporter substrate-binding subunit; CKO_03215: iron-hydroxamate transporter permease subunit.
- ybdA. Sites: GATAATGATAGTAATTATC at -99 (score 4.9); GATAGTAATTATCGTTATC at -93 (score 4.8). Genes: ybdA (CKO_02570): enterobactin exporter EntS, MFS family.
- dps. Sites: GTGAATGAGAATTATTAAC at -188 (score 4.5); TTTAATCATTTTCAATATT at -137 (score 4.3). Genes: dps (CKO_02310): DNA protection ferritin-like protein.
- yjjZ. Sites: GCTATTGGTTATCATTATC at 2 (score 4.9); GGTTATCATTATCGGTATC at 8 (score 4.1). Genes: yjjZ (CKO_03427): putative membrane protein.
- sitA-sitB-sitC-sitD. Sites: GTAAATAAGAATTATTTTC at -84 (score 4.5); AAGAATTATTTTCATTTAT at -78 (score 4.2). Genes: sitA (CKO_04090): iron ABC transporter, periplasmic substrate-binding protein; sitB (CKO_04091): ATP-binding protein for iron and manganese ABC transporter; sitC (CKO_04092): iron ABC transporter, membrane protein; sitD (CKO_04093): iron ABC transporter, membrane protein.
- sitA-sitB-sitC-sitD. Site: GATAAAGATAATTTTTCTC at -111 (score 4.1). Genes: sitA (CKO_00940): iron ABC transporter, periplasmic substrate-binding protein; sitB (CKO_00939): ATP-binding protein for iron and manganese ABC transporter; sitC (CKO_00938): iron ABC transporter, membrane protein; sitD (CKO_00937): iron ABC transporter, membrane protein.
- gpmA. Sites: TATAATGAGAATTATTATC at -46 (score 5); GAGAATTATTATCATTCAA at -40 (score 4.5). Genes: gpmA (CKO_02381): phosphoglyceromutase 1.
- hmsT-fhuF. Site: GATAATGATAACCAATAGC at -234 (score 4.8). Genes: hmsT (CKO_03428): diguanylate cyclase, involved in hemin storage; fhuF (CKO_03429): ferric iron reductase involved in ferric hydroximate transport.
- sufA-sufB-sufC-sufD-sufS-sufE. Sites: TGAAGTGATAATCATTATC at -66 (score 4.7); GATAATCATTATCACTAAC at -60 (score 5.1). Genes: sufA (CKO_01717): scaffold protein for iron-sulfur cluster assembly; sufB (CKO_01716): FeS assembly protein; sufC (CKO_01715): FeS assembly ATPase; sufD (CKO_01714): FeS assembly protein; sufS (CKO_01713): Selenocysteine lyase; sufE (CKO_01712): cysteine desulfuration protein.
- hemP. Sites: AATATTGATAATAATAATC at -50 (score 4.7); GATAATAATAATCATTGTT at -44 (score 4.9). Genes: hemP (CKO_01729): hemin uptake protein.
- CKO_02654-hemT-hemN1-hugX-CKO_02658-hemU-hemV. Sites: GCGAATGATAATGATGATC at -45 (score 4.2); GATAATGATGATCATTTAC at -39 (score 4.7). Genes: CKO_02654: hypothetical protein; hemT (CKO_02655): hemin ABC transporter, substrate-binding protein; hemN1 (CKO_02656): coproporphyrinogen III oxidase; hugX (CKO_02657): putative heme iron utilization protein; CKO_02658: Flavin reductase; hemU (CKO_02659): hemin transport ABC permease protein; hemV (CKO_02660): hemin transport system ATP-binding protein.
- hemP. Sites: CTTGATGATAATCATTCTT at 14 (score 4.1); GATAATCATTCTTGTTATC at 20 (score 4.8). Genes: hemP (CKO_03737): hemin uptake protein.
- CKO_04744-bfr. Sites: TGTAATCATAACTATTCTC at -55 (score 4.3); CATAACTATTCTCATTTAC at -49 (score 4.2). Genes: CKO_04744: bacterioferritin-associated ferredoxin; bfr (CKO_04743): bacterioferrin.
- yhhY. Sites: AGCAATAATAATCATTCTC at -119 (score 4.6); AATAATCATTCTCATTCGC at -113 (score 4.7). Genes: yhhY (CKO_04861): GCN5-related N-acetyltransferase.
- oppA-oppB-oppC-oppD-oppF. Sites: GGTGATGAGAATTATTTTC at -247 (score 4.3); GAGAATTATTTTCAATAAG at -241 (score 4). Genes: oppA (CKO_01320): oligopeptide ABC transporter; periplasmic binding protein; oppB (CKO_01321): oligopeptide ABC transporter, permease protein; oppC (CKO_01322): oligopeptide ABC transporter, permease protein; oppD (CKO_01323): oligopeptide ABC transporter, ATP-binding protein; oppF (CKO_01324): oligopeptide ABC transporter, ATP-binding protein.
- ybtP-ybtQ-ybtX-ybtS. Sites: GTTATTGATAATGGTTATT at -191 (score 4.4); GATAATGGTTATTATTCAC at -185 (score 4.7). Genes: ybtP (CKO_01250): yersiniabactin-iron ABC transporter, ATPase/permease components; ybtQ (CKO_01251): yersiniabactin-iron ABC transporter, inner membrane and ATPase components; ybtX (CKO_01252): MFS siderophore permease, RhtX/FptX family; ybtS (CKO_01253): salicylate/anthranilate synthase.
- ybtP-ybtQ-ybtX-ybtS. Sites: GTTATTGATAATGGTTATT at -191 (score 4.4); GATAATGGTTATTATTCAC at -185 (score 4.7). Genes: ybtP (CKO_00913): yersiniabactin-iron ABC transporter, ATPase/permease components; ybtQ (CKO_00914): yersiniabactin-iron ABC transporter, inner membrane and ATPase components; ybtX (CKO_00915): MFS siderophore permease, RhtX/FptX family; ybtS (CKO_00916): salicylate/anthranilate synthase.
- ybtA. Sites: GTGAATAATAACCATTATC at -90 (score 4.7); AATAACCATTATCAATAAC at -84 (score 4.6). Genes: ybtA (CKO_00912): AraC-type transcriptional regulator for yersiniabactin uptake and biosynthetic genes.
- ybtA. Sites: GTGAATAATAACCATTATC at -90 (score 4.7); AATAACCATTATCAATAAC at -84 (score 4.6). Genes: ybtA (CKO_01249): AraC-type transcriptional regulator for yersiniabactin uptake and biosynthetic genes.
- sodA. Sites: GGCATTGATAAGCATTTTC at -88 (score 4.3); GATAAGCATTTTCAATATC at -82 (score 4.4). Genes: sodA (CKO_03093): manganese/iron superoxide dismutase.
- yncE. Site: AATAATGATTACTATTCGC at -202 (score 4.5). Genes: yncE (CKO_01494): putative receptor, ATP binding.
- yijD1-CKO_02056. Sites: TATAATGATAATAATTATC at -98 (score 5.3); GATAATAATTATCATTTGT at -92 (score 5). Genes: yijD1 (CKO_02057): putative iron permease FTR1; CKO_02056: periplasmic protein involved in Fe2+ uptake.
- CKO_02568-CKO_02567-CKO_02566-CKO_02565-CKO_02564. Sites: GTTAATGCTTCTCATTTTC at -162 (score 4.5); ATAAATGATAATCATTATT at -47 (score 5). Genes: CKO_02568: isochorismate synthetase, siderophore biosynthesis; CKO_02567: 2,3-dihydroxybenzoate-AMP ligase component of enterobactin synthase complex; CKO_02566: enterobactin synthetase component B (isochorismatase); CKO_02565: 2,3-dihydro-2,3-dihydroxybenzoate dehydrogenase, enterochelin biosynthesis; CKO_02564: putative protein PaaI, possibly involved in aromatic compounds catabolism.
- mntH. Sites: GCACTTGATAATCATTCTC at -50 (score 4.3); GATAATCATTCTCAATAAA at -44 (score 4.5). Genes: mntH (CKO_00404): Mn2+/Fe2+ transporter, NRAMP family.
- fyuA. Site: AGAAATAGTTATCATTTTC at -74 (score 4.6). Genes: fyuA (CKO_00905): TonB-dependent siderophore receptor.
- fyuA. Site: AGAAATAGTTATCATTTTC at -74 (score 4.6). Genes: fyuA (CKO_01243): TonB-dependent siderophore receptor.
- CKO_01808. Sites: TGAAATAAAAATCATTCTC at -83 (score 4.4); AAAAATCATTCTCATACTT at -77 (score 4.2). Genes: CKO_01808: Methyltransferase type 11.
- cfrA. Sites: TGTAATGATAATTATTTTT at -4 (score 4.8); GATAATTATTTTTATTATC at 2 (score 5); TATTTTTATTATCATTTTC at 8 (score 4.5). Genes: cfrA (CKO_01134): TonB-dependent outer membrane receptor.
- exbB-exbD. Site: AGTAATGAGAACGACTATC at -97 (score 4.1). Genes: exbB (CKO_04401): TonB-dependent siderophore transporter component ExbB; exbD (CKO_04400): TonB-dependent siderophore transporter component ExbD.
- irp2-CKO_00910-nrpS-nrpU-nrpT-ybtE. Site: GTTAATAATTATTATTCTC at -63 (score 4.9). Genes: irp2 (CKO_00911): non-ribosomal peptide synthase (siderophore synthase); CKO_00910: non-ribosomal peptide synthase (siderophore synthase); nrpS (CKO_00909): non-ribosomal peptide synthase (siderophore synthase); nrpU (CKO_00908): thiazolinyl-S-HMWP1 reductase, siderophore synthesis; nrpT (CKO_00907): siderophore biosynthetic protein (thioesterase); ybtE (CKO_00906): salicyl-AMP ligase.
- irp2-nrpS-nrpU-nrpT-ybtE. Site: GTTAATAATTATTATTCTC at -63 (score 4.9). Genes: irp2 (CKO_01248): non-ribosomal peptide synthase (siderophore synthase); nrpS (CKO_01247): non-ribosomal peptide synthase (siderophore synthase); nrpU (CKO_01246): thiazolinyl-S-HMWP1 reductase, siderophore synthesis; nrpT (CKO_01245): siderophore biosynthetic protein (thioesterase); ybtE (CKO_01244): salicyl-AMP ligase.
- CKO_02848. Site: TTGAATGATTCTCAATTAC at -175 (score 4.1). Genes: CKO_02848: TonB-dependent siderophore receptor.
- CKO_02588. Site: GCAAATCATTACCATTTGC at -59 (score 4.3). Genes: CKO_02588: putative enterochelin esterase.
